Organism: Streptococcus pneumoniae serotype 2 (strain D39 / NCTC 7466)

Member: Pyridoxal 5'-phosphate synthase subunit PdxS, gene pdxS (SPD_1297), UniProt Q04JN5, EC 4.3.3.6
  aldehydo-D-ribose 5-phosphate + D-glyceraldehyde 3-phosphate + L-glutamine = pyridoxal 5'-phosphate + L-glutamate + phosphate + 3 H2O + H(+) [RHEA:31507]
  Function: Catalyzes the formation of pyridoxal 5'-phosphate from ribose 5-phosphate (RBP), glyceraldehyde 3-phosphate (G3P) and ammonia. The ammonia is provided by the PdxT subunit. Can also use ribulose 5-phosphate and dihydroxyacetone phosphate as substrates, resulting from enzyme-catalyzed isomerization of RBP and G3P, respectively.
  Evidence for the pathway: by sequence model
Member: Pyridoxal 5'-phosphate synthase subunit PdxT, gene pdxT (SPD_1296), UniProt Q04JN6, EC 4.3.3.6, 3.5.1.2
  aldehydo-D-ribose 5-phosphate + D-glyceraldehyde 3-phosphate + L-glutamine = pyridoxal 5'-phosphate + L-glutamate + phosphate + 3 H2O + H(+) [RHEA:31507]
  L-glutamine + H2O = L-glutamate + NH4(+) [RHEA:15889]
  Evidence for the pathway: by sequence model

Pathway: pyridoxal 5'-phosphate biosynthesis (cofactor biosynthesis) in Streptococcus pneumoniae serotype 2 (strain D39 / NCTC 7466).
